HAP1 (SGD:S000004246)
Organism: Saccharomyces cerevisiae S288C
Type: Gene Ontology causal activity model

Annotated activities:
- HAP1 has DNA-binding transcription activator activity, RNA polymerase II-specific [direct assay, mutant phenotype: PMID 2823123]
- HAP1 has RNA polymerase II cis-regulatory region sequence-specific DNA binding [direct assay: PMID 3030565, PMID 9118994]
- HAP1 acts in positive regulation of transcription by RNA polymerase II [mutant phenotype: PMID 2823123]
- HAP1 acts in establishment of protein localization to chromatin [mutant phenotype: PMID 17785431]
- HAP1 acts in positive regulation of intracellular transport (input heme) [mutant phenotype: PMID 42778101]
- HAP1 acts in regulation of cellular respiration [genetic interaction, mutant phenotype: PMID 2182199, PMID 2851658]
- HAP1 acts in negative regulation of transcription by RNA polymerase II (part of cellular response to hypoxia) [mutant phenotype: PMID 17785431]
- HAP1 has sequence-specific DNA binding [high throughput direct assay: PMID 19111667]
- HAP1 has zinc ion binding [automatically integrated combinatorial: PMID 30358795]
Other statements:
- HAP1 (located in mitochondrion) [direct assay: PMID 25378625]
- HAP1 (located in nucleus) [direct assay: PMID 25378625]
- HAP1 (located in nucleus) [direct assay: PMID 8182072]